Fatty acid biosynthesis in Leptospira biflexa serovar Patoc (strain Patoc 1 / Ames)

Class: Lipid metabolism

Member: Acyl carrier protein, gene acpP (LBF_2505), UniProt B0SDK7
  Location: Cytoplasm
  Function: Carrier of the growing fatty acid chain in fatty acid biosynthesis.
  Evidence for the pathway: by sequence model
